PD 145065
Homo sapiens, Comparative Toxicogenomics Database, MeSH C082887

Effects on cell and tissue processes:
- PD 145065 inhibits the reaction [Endothelins results in increased vasoconstriction], in Skin (PMID 8759071)
- PD 145065 results in increased vasodilation, in Skin (PMID 8759071)
